Curated chemical-gene interactions, Comparative Toxicogenomics Database
Organism: Danio rerio

Effects on cell and tissue processes:
- [azo rubin S affects amino acid metabolic process] which results in increased abundance of the compound, in Embryo, Nonmammalian (PMID 35146542)
- [[Cadmium co-treated with [Polypropylenes results in increased abundance of Microplastics]] affects metabolic process] which results in decreased abundance of the compound, in Intestines (PMID 39288879)
- [[Polypropylenes results in increased abundance of Microplastics] which affects metabolic process] which results in decreased abundance of the compound, in Intestines (PMID 39288879)

Compound: N-acetylhistidine (MeSH C023495)
